MNXR175346: CDHMSARC-RXN.c

Reaction: acetyl-CoA (MNXM1104266) + 5,6,7,8-tetrahydrosarcinapterin (MNXM1462) + 2 Oxidized-ferredoxins (MNXM588581) + H2O (WATER) = CO2 (MNXM13) + 2 H(+) (MNXM1) + 5-methyltetrahydrosarcinapterin (MNXM38238) + 2 Reduced-ferredoxins (MNXM681091) + CoA (MNXM727276)
Mass and charge balanced.
Compounds:
- acetyl-CoA (MNXM1104266; chebi:57288), C23H34N7O17P3S, charge -4, SMILES CC(=O)SCCNC(=O)CCNC(=O)[C@H](O)C(C)(C)COP(=O)([O-])OP(=O)([O-])OC[C@H]1O[C@@H](N2C=NC3=C2N=CN=C3N)[C@H](O)[C@@H]1OP(=O)([O-])[O-]
- 5,6,7,8-tetrahydrosarcinapterin (MNXM1462; chebi:59924), C35H48N7O19P, charge -4, SMILES C[C@@H]1NC2=C(N[C@H]1[C@@H](C)NC1=CC=C(C[C@H](O)[C@H](O)[C@H](O)CO[C@H]3O[C@H](COP(=O)([O-])O[C@@H](CCC(=O)[O-])C(=O)N[C@@H](CCC(=O)[O-])C(=O)[O-])[C@@H](O)[C@H]3O)C=C1)C(=O)NC(N)=N2
- Oxidized-ferredoxins (MNXM588581; seedM:cpd27757), Fe2S2*8, charge 6, SMILES [*][*][Fe+3]1([*][*])S[Fe+3]([*][*])([*][*])S1
- H2O (WATER; mnx:WATER), H2O, charge 0, SMILES [H]O[H]
- CO2 (MNXM13; chebi:16526), CO2, charge 0, SMILES O=C=O
- H(+) (MNXM1; mnx:PROTON), H, charge 1, SMILES [H+]
- 5-methyltetrahydrosarcinapterin (MNXM38238; chebi:64267), C36H50N7O19P, charge -4, SMILES C[C@@H]1NC2=C(C(=O)NC(N)=N2)N(C)[C@H]1[C@@H](C)NC1=CC=C(C[C@H](O)[C@H](O)[C@H](O)CO[C@H]2O[C@H](COP(=O)([O-])O[C@@H](CCC(=O)[O-])C(=O)N[C@@H](CCC(=O)[O-])C(=O)[O-])[C@@H](O)[C@H]2O)C=C1
- Reduced-ferredoxins (MNXM681091; seedM:cpd28082), Fe2S2*8, charge 5, SMILES [*][*][Fe+2]1([*][*])S[Fe+3]([*][*])([*][*])S1
- CoA (MNXM727276; chebi:57287), C21H32N7O16P3S, charge -4, SMILES CC(C)(COP(=O)([O-])OP(=O)([O-])OC[C@H]1O[C@@H](N2C=NC3=C2N=CN=C3N)[C@H](O)[C@@H]1OP(=O)([O-])[O-])[C@@H](O)C(=O)NCCC(=O)NCCS
EC numbers: 2.1.1.-; 2.3.3.-

The same reaction in each source database:
- ModelSEED rxn19267 (CDHMSARC-RXN.c): H2O + Acetyl-CoA + tetrahydrosarcinapterin + 2 Oxidized-ferredoxins = CoA + CO2 + 2 H+ + 5-Methyl-H4SPT + 2 Reduced-ferredoxins
